Spatiotemporal regulation of feeding response by O-GlcNAcylation
O-GlcNAc: A Bittersweet Switch in Liver. Kaisi Zhang, et al. Front Endocrinol (Lausanne). 2014;5:221. PMC4269194, Figure 1

Spatiotemporal regulation of feeding response by O-GlcNAcylation. (Left) Acute postprandial response. During early insulin signaling, OGT remains in the cytosol. Insulin binds to insulin receptor (IR) and triggers its autophosphorylation. Phosphorylation of IR recruits IRS1 to be phosphorylated, after which IRS1 binds to PI3K. PI3K catalyzes the production of PIP3, which recruits PDK1 to be phosphorylated and activated. Activated PDK1 phosphorylates and activates AKT, which further phosphorylates and activated downstream targets, including GSK3β and FOXO, which enhances glycogen synthesis and suppresses gluconeogenesis. (Right) Prolonged postprandial response. The insulin signaling pathway needs to be attenuated after a period of stimulation in order to maintain homeostasis. O-GlcNAcylation of insulin signal proteins contributes to the attenuation of the pathway. During prolonged insulin signaling, OGT translocates to the plasma membrane and binds with PIP3 through the PIP3-binding domain. OGT is then phosphorylated and activated by IR. Activated OGT O-GlcNAcylates key insulin signaling proteins including IRS1, PI3K, PDK1, and AKT, antagonizing the activation by phosphorylation on these proteins. These events lead to decreased glycogen synthesis and increased gluconeogenesis.

Automatic matches of the figure's words to Homo sapiens gene names (unchecked): IRS1, PDK1, OGT, GSK3B
